Organism: Corynebacterium glutamicum (strain ATCC 13032 / DSM 20300 / JCM 1318 / BCRC 11384 / CCUG 27702 / LMG 3730 / NBRC 12168 / NCIMB 10025 / NRRL B-2784 / 534)

Sub-pathway: CoA from (R)-pantothenate
Step 1 of 5: Pantothenate kinase, gene coaA (Cgl0995), UniProt Q8NRQ2, EC 2.7.1.33
  (R)-pantothenate + ATP = (R)-4'-phosphopantothenate + ADP + H(+) [RHEA:16373]
  Location: Cytoplasm
  Evidence for the pathway: by sequence model
Step 4 of 5: Phosphopantetheine adenylyltransferase, gene coaD (Cgl1329), UniProt Q8NQU5, EC 2.7.7.3
  (R)-4'-phosphopantetheine + ATP + H(+) = 3'-dephospho-CoA + diphosphate [RHEA:19801]
  Cofactors: Mg(2+)
  Location: Cytoplasm
  Function: Reversibly transfers an adenylyl group from ATP to 4'-phosphopantetheine, yielding dephospho-CoA (dPCoA) and pyrophosphate.
  Evidence for the pathway: by sequence model
Step 5 of 5: Dephospho-CoA kinase, gene coaE (Cgl1361), UniProt P58897, EC 2.7.1.24
  3'-dephospho-CoA + ATP = ADP + CoA + H(+) [RHEA:18245]
  Location: Cytoplasm
  Evidence for the pathway: by sequence model

Pathway: coenzyme A biosynthesis (cofactor biosynthesis) in Corynebacterium glutamicum (strain ATCC 13032 / DSM 20300 / JCM 1318 / BCRC 11384 / CCUG 27702 / LMG 3730 / NBRC 12168 / NCIMB 10025 / NRRL B-2784 / 534).
